MNXR112213: trans,trans-farnesyl-diphosphate diphosphohydrolase

Reaction: diphosphate + (2E,6E)-farnesol = (2E,6E)-farnesyl diphosphate + H2O
Mass and charge balanced.
Compounds:
- diphosphate (MNXM11; chebi:33019), HO7P2, charge -3, SMILES [H]OP(=O)([O-])OP(=O)([O-])[O-]
- (2E,6E)-farnesol (MNXM727075; chebi:16619), C15H26O, charge 0, SMILES CC(C)=CCC/C(C)=C/CC/C(C)=C/CO
- (2E,6E)-farnesyl diphosphate (MNXM1363833; chebi:175763), C15H25O7P2, charge -3, SMILES CC(C)=CCC/C(C)=C/CC/C(C)=C/COP(=O)([O-])OP(=O)([O-])[O-]
- H2O (WATER; mnx:WATER), H2O, charge 0, SMILES [H]O[H]
EC numbers: 3.1.7.6 (farnesyl diphosphatase)

The same reaction in each source database:
- KEGG R08697 (trans,trans-farnesyl-diphosphate diphosphohydrolase; (2E,6E)-farnesyl-diphosphate diphosphohydrolase): trans,trans-Farnesyl diphosphate + H2O <=> (2E,6E)-Farnesol + Diphosphate
- MetaCyc RXN-8617: (2E,6E)-farnesyl diphosphate + H2O => (2E,6E)-farnesol + diphosphate
- Rhea 27526: (2E,6E)-farnesyl diphosphate + H2O = (2E,6E)-farnesol + diphosphate
- ModelSEED rxn14080 (trans,trans-Farnesyl-diphosphate diphosphohydrolase; (2E,6E)-farnesyl-diphosphate diphosphohydrolase; FPP phosphatase; R08697; farnesyl diphosphatase): H2O + Farnesyldiphosphate = PPi + H+ + 2-trans,6-trans-Farnesol
